Pathway figure: Loss of the androgen receptor suppresses intrarenal calcium oxalate crystals deposition via altering macrophage recruitment/M2 polarization with change of the miR-185-5p/CSF-1 signals
Paper: Loss of the androgen receptor suppresses intrarenal calcium oxalate crystals deposition via altering macrophage recruitment/M2 polarization with change of the miR-185-5p/CSF-1 signals. Wei Zhu, et al. Cell Death Dis. 2019 Apr;10(4):275. PMC6427030, F8

Caption: The scheme diagram summarizes the pathway described: androgen receptor (AR) signaling could suppress CSF-1 expression via upregulation of miR-185-5p in renal tubular epithelial cells (RTCs) in response to calcium oxalate monohydrate (COM) crystals stimuli. Tissue production of CSF-1 can induce M0-MΦs recruitment from the blood, and skew MΦs toward an M2 phenotype, which has a high crystals phagocytic ability
